EC 1.14.19.17: sphingolipid 4-desaturase (BRENDA) (part 2 of 3)
KM in Rattus norvegicus: 0.12 mM for NADH (with N-octanoyl-D-erythro-C18-sphinganine as cosubstrate, at pH 7.4 and 37°C) [Michel 1997]; 0.34 mM for N-octanoyl-D-erythro-C18-sphinganine (at pH 7.4 and 37°C) [Michel 1997]; 0.00148 mM for N-octanoyldihydroceramide (at pH 7.4 and 37°C) [Ezanno 2012]
Function in Rattus norvegicus: metabolism (the enzyme catalyzes the oxidation of dhCer to ceramide (Cer) by dihydroceramide desaturase 1 (Des1), the last step of the de novo sphingolipids biosynthetic pathway. Ceramides, and, to a lesser extent, dihydroceramides are further metabolized to complex sphingolipids, such as (dihydro) sphingomyelins and (dihydro) glycosphingolipids by other enzymes) [Casasampere 2016]; physiological function (dihydroceramide desaturase (Des1) is the last enzyme in the de novo synthesis of ceramides (Cer). It catalyzes the insertion of a double bond into dihydroceramides (dhCer) to convert them to Cer, both of which are further metabolized to more complex (dihydro) sphingolipids. Dihydroceramides are implicated in a wide spectrum of biological processes. Des1 is regulated by fatty acids, myristoylation of Des1 increases the enzyme activity and alters its subcellular localization, targeting the enzyme from the endoplasmic reticulum to the mitochondrial outer membrane, where it causes an increase in ceramide levels that in turn leads to apoptosis) [Casasampere 2016]
Expression in Rattus norvegicus: up-regulated (Des1 is upregulated under hypoxia. Upregulation of Des1 occurs by saturated fatty acids and anoxia) [Casasampere 2016]
Localisation in Rattus norvegicus: endoplasmic reticulum [Beauchamp 2009, Causeret 2000, Ezanno 2012]; mitochondrion (N-myristoylation targets dihydroceramide DELTA4-desaturase 1 to mitochondria) [Beauchamp 2009]; microsome [Michel 1997, Casasampere 2016]; mitochondrion [Ezanno 2012]; endoplasmic reticulum membrane (myristoylation of Des1 increases the enzyme activity and alters its subcellular localization, targeting the enzyme from the endoplasmic reticulum to the mitochondrial outer membrane) [Casasampere 2016]; mitochondrial outer membrane (myristoylation of Des1 increases the enzyme activity and alters its subcellular localization, targeting the enzyme from the endoplasmic reticulum to the mitochondrial outer membrane) [Casasampere 2016]
Source tissue in Rattus norvegicus: hepatocyte [Beauchamp 2009, Michel 1997, Causeret 2000, Ezanno 2012]; harderian gland [Causeret 2000]; liver [Causeret 2000, Casasampere 2016]
Post-translational modification in Rattus norvegicus: lipoprotein (myristoylation of Des1 increases the enzyme activity and alters its subcellular localization, targeting the enzyme from the endoplasmic reticulum to the mitochondrial outer membrane, where it causes an increase in ceramide levels that in turn leads to apoptosis) [Casasampere 2016]
Subunits in Rattus norvegicus: x * 40000, V5-His-tagged fusion protein, SDS-PAGE [Beauchamp 2007]
Molecular weight in Rattus norvegicus: 40000 Da (x * 40000, V5-His-tagged fusion protein, SDS-PAGE) [Beauchamp 2007]
pH optimum in Rattus norvegicus: 8.5 [Casasampere 2016]
pH range in Rattus norvegicus: 6.5-9 [Michel 1997]; 6.5-9 (activity range) [Casasampere 2016]
Temperature optimum in Rattus norvegicus: 43 °C [Michel 1997]
Temperature range in Rattus norvegicus: 27-47 °C (the half-maximal enzymatic activities are at 27°C and 47°C. Above 60°C, no activity is detected) [Michel 1997]
Storage in Rattus norvegicus: -4°C, phosphate buffer (100 mM NaH2PO4/Na2HPO4, pH 7.4), 7 days, approximately 50% of the activity is lost [Michel 1997]; -80°C, phosphate buffer (100 mM NaH2PO4/Na2HPO4, pH 7.4), 1 year, approximately 50% of the activity is lost [Michel 1997]; 37°C, phosphate buffer (100 mM NaH2PO4/Na2HPO4, pH 7.4), 3 h, approximately 50% of the activity is lost [Michel 1997]
Cloning in Rattus norvegicus: expressed in in Cos-7 cells [Beauchamp 2007]; expressed in COS-7 cells [Beauchamp 2009, Ezanno 2012]; gene degs-1, recombinnat expression in Escherichia coli and in 293-T cells [Casasampere 2016]
Purification in Rattus norvegicus: HisTrap column chromatography [Ezanno 2012]
Names used in Rattus norvegicus: Degs1 (isoform) [Beauchamp 2007]; dihydroceramide DELTA4-desaturase 1 [Beauchamp 2007, Beauchamp 2009, Ezanno 2012]; DES1 [Beauchamp 2009, Casasampere 2016]; dihydroceramide desaturase [Michel 1997, Causeret 2000]; DHCD [Causeret 2000]; DES1 (isoform) [Ezanno 2012]; Degs1 [Casasampere 2016]; dihydroceramide C4-desaturase [Casasampere 2016]; dihydroceramide desaturase 1 [Casasampere 2016]; drosophila degenerative spermatocyte 1 [Casasampere 2016]

Protein in Mus musculus: Degs1 (O09005) [Ternes 2002, Rodriguez-Cuenca 2015, Casasampere 2016, Poliakov 2017]
Reaction and mechanism in Mus musculus: a dihydroceramide + 2 ferrocytochrome b5 + O2 + 2 H+ = a (4E)-sphing-4-enine ceramide + 2 ferricytochrome b5 + 2 H2O (the desaturation reaction catalyzed by Des1 is presumably initiated by an enzyme-bound iron-oxo species that abstracts specifically the C-4 pro (R)-hydrogen atom from the substrate. FAD takes electrons from NADH and delivers them to ferrocytochrome b5 with bound Fe3+, which is converted to ferricytochrome b5 with Fe2+. Cytochrome b5-Fe2+ passes the electrons to another enzyme-bound Fe3+ to reduce O2 and form ceramide from dihydroceramide) [Casasampere 2016]
Natural substrates and products in Mus musculus: dihydroceramide + ferrocytochrome b5 + O2 + H+ -> (4E)-sphing-4-enine ceramide + ferricytochrome b5 + H2O [Ternes 2002]; a dihydroceramide + 2 ferrocytochrome b5 + O2 + 2 H+ -> a (4E)-sphing-4-enine ceramide + 2 ferricytochrome b5 + 2 H2O [Rodriguez-Cuenca 2015, Casasampere 2016]
Substrates and products in Mus musculus: the electron provided by NAD(P)H is sequentially transported from the cofactor to NADH-cytochrome b5 reductase, cytochrome b5, and the terminal desaturase, which reduces oxygen to water and oxidizes dihydroceramide to ceramide. Desaturation of the D-erythro-isomer by Des1 is much faster than that of the L or D-threo-isomers [Casasampere 2016]
Cofactors in Mus musculus: cytochrome b5 [Ternes 2002, Rodriguez-Cuenca 2015, Casasampere 2016]; FAD [Casasampere 2016]; NAD(P)H (Des1 requires NADPH or NADH as electron donor and oxygen as electron acceptor) [Casasampere 2016]
Metals and ions in Mus musculus: Fe2+ (required for the catalytic reaction, oscillates from Fe2+ to Fe3+, bound to the enzyme and to cofactor cytochrome b5) [Casasampere 2016]
Inhibitors (-) in Mus musculus: celecoxib (i.e. 4-[5-(4-methylphenyl)-3-(trifluoromethyl)pyrazol-1-yl]benzenesulfonamide) [Casasampere 2016]; DELTA9-tetrahydrocannabinol (i.e. (6aR,10aR)-6,6,9-trimethyl-3-pentyl-6a,7,8,10a-tetrahydro-6 H-benzo[c]chromen-1-ol or THC) [Casasampere 2016]; fenretinide (i.e. N-(4-hydroxyphenyl) retinamide or 4-HPR, a synthetic derivate of all-trans-retinoic acid, 4-HPR inhibition of Des1 might occur indirectly through increased oxidative species in vivo, but Des1 is a direct in vitro target for 4-HPR, which provokes an irreversible inhibition upon long incubation times. Inhibition mechanism, overview) [Casasampere 2016]; GT11 [Casasampere 2016]; resveratrol (3,5,4'-trihydroxy-trans-stilbene) [Casasampere 2016]; XM462 (a 5-thiadihydroceramide, enzyme mechanism-based inhibitor) [Casasampere 2016]; 4-oxo-N-(4-hydroxyphenyl)retinamide (leads to an increase in C16 and C18 dihydroceramide substrate accumulation) [Poliakov 2017]; fenretinide (i.e. N-(4-hydroxyphenyl)retinamide, a synthetic retinoid, leads to an increase in C16 and C18 dihydroceramide substrate accumulation) [Poliakov 2017]; no inhibition of the enzyme by N-[4-methoxyphenyl]retinamide and by non-retinoid RBP4 ligand A1120, RBP4 is a serum retinol-binding protein. The presence of fenretinide or 4-oxo-N-(4-hydroxyphenyl)retinamide leads to 2.7 and 3fold increases in ratio for C16 and C18 ceramides ratio respectively [Poliakov 2017]
Function in Mus musculus: physiological function (DELTA4-desaturated sphingolipids provide an early signal necessary to trigger the entry into both meiotic and spermatid differentiation pathways during spermatogenesis) [Ternes 2002]; malfunction (DEGS1 inhibition enhances insulin sensitivity, DEGS1 ablation induces autophagy and blocks cellular proliferation, and provides protection from chemotherapeutic agents through the activation of prosurvival pathways. Homozygous DEGS1 knockout mouse exhibits a severe phenotype characterised by low survival rate and multiple abnormalities. The heterozygous mice are viable with normal birth Mendelian rates, superficial biochemical phenotypical analysis reveals that mutant degs1 hets mice show higher DhCer/Cer ratios in multiple organs. This is associated with enhanced insulin sensitivity, normal glucose tolerance and resistance to dexamethasone induced insulin resistance. Embryonic fibroblasts from DEGS1knockout mice show enhanced AKT signalling, likely due to the absence of ceramides and not a result of the direct effect of dihydroceramide accumulation. DEGS1 heterozygotes gain more weight over time in comparison to wild-type mice) [Rodriguez-Cuenca 2015]; metabolism (the enzyme catalyses the final step in the de novo biosynthesis of ceramides controlling the step from dihydroceramides to ceramides) [Rodriguez-Cuenca 2015]; physiological function (enzyme dihydroceramide desaturase 1 is the gatekeeper of ceramide induced lipotoxicity. The enzyme is dysregulated by factors such as oxidative stress, hypoxia and inflammation. Dihydroceramides constitute a biologically active molecule from the sphingolipid family with certain differential characteristics with respect to its delta-4 unsaturated counterparts, the ceramides. DEGS1 mediates the adaptation to chronic hypoxia and is involved in the induction of insulin resistance mediated by palmitate. Role of fatty acids as modulators of DEGS1 activity and ceramide synthesis. DEGS1 may have a part in fatty acid induced insulin resistance and apoptosis. Biological role of dihydroceramides, e.g. in apoptosis and autophagy, in the cell cycle, or as regulators of lipid homeostasis, detailed overview) [Rodriguez-Cuenca 2015]; malfunction (homozygous DES1-null mice are viable, they fail to thrive and have numerous health abnormalities, dying within the first 8-weeks of age. In contrast, the heterozygous mice are viable with normal Mendelian birth rates. Lipid analysis reveal that DES1 heterozygous mice show higher dhCer/Cer ratios in multiple organs. Importantly, these mice are protected from glucocorticoid-, saturated fat- and obesity-induced insulin resistance, as well as from diet-induced hypertension. Cells from DES1 null mice are resistant to apoptosis, and, although they exhibit a remarkably strong activation of protein kinase B, they show high levels of autophagy. The latter results from activation of AMP-activated protein kinase. Therefore, ablation of DES1 simultaneously stimulates anabolic and catabolic signaling through activation of protein kinase B and AMP-activated protein kinase pathways, respectively. Activation of pro-survival and anabolic signaling intermediates provided protection from apoptosis caused by etoposide. Heterozygous deletion of DES1 prevented vascular dysfunction and hypertension in mice after high-fat feeding) [Casasampere 2016]
Function in Mus musculus: metabolism (the enzyme catalyzes the oxidation of dhCer to ceramide (Cer) by dihydroceramide desaturase 1 (Des1), the last step of the de novo sphingolipids biosynthetic pathway. Ceramides, and, to a lesser extent, dihydroceramides are further metabolized to complex sphingolipids, such as (dihydro) sphingomyelins and (dihydro) glycosphingolipids by other enzymes) [Casasampere 2016]; physiological function (dihydroceramide desaturase (Des1) is the last enzyme in the de novo synthesis of ceramides (Cer). It catalyzes the insertion of a double bond into dihydroceramides (dhCer) to convert them to Cer, both of which are further metabolized to more complex (dihydro) sphingolipids. Dihydroceramides are implicated in a wide spectrum of biological processes. Des1 is regulated by fatty acids, myristoylation of Des1 increases the enzyme activity and alters its subcellular localization, targeting the enzyme from the endoplasmic reticulum to the mitochondrial outer membrane, where it causes an increase in ceramide levels that in turn leads to apoptosis) [Casasampere 2016]
Expression in Mus musculus: up-regulated (palmitate induces the expression of DEGS1 leading to an associated increase in ceramide levels. Increased levels of palmitate may enhance the synthesis of ceramides by increasing the flux of palmitate substrate and expression rates of DEGS1. Monounsaturated fatty acids, including oleate, are able to attenuate the induction elicited by palmitate and prevent ceramide production) [Rodriguez-Cuenca 2015]
Localisation in Mus musculus: endoplasmic reticulum [Rodriguez-Cuenca 2015]; endoplasmic reticulum membrane (myristoylation of Des1 increases the enzyme activity and alters its subcellular localization, targeting the enzyme from the endoplasmic reticulum to the mitochondrial outer membrane) [Casasampere 2016]; microsome [Casasampere 2016]; mitochondrial outer membrane (myristoylation of Des1 increases the enzyme activity and alters its subcellular localization, targeting the enzyme from the endoplasmic reticulum to the mitochondrial outer membrane) [Casasampere 2016]
Source tissue in Mus musculus: spermatocyte [Ternes 2002]; C2C12 cell [Rodriguez-Cuenca 2015]
Post-translational modification in Mus musculus: lipoprotein (myristoylation of Des1 increases the enzyme activity and alters its subcellular localization, targeting the enzyme from the endoplasmic reticulum to the mitochondrial outer membrane, where it causes an increase in ceramide levels that in turn leads to apoptosis) [Casasampere 2016]
Variants in Mus musculus: generation of DEGS1 knockout mice [Rodriguez-Cuenca 2015]; generation of DES1 knockout mice [Casasampere 2016]
pH optimum in Mus musculus: 8.5 [Casasampere 2016]
pH range in Mus musculus: 6.5-9 (activity range) [Casasampere 2016]
Cloning in Mus musculus: expressed in Saccharomyces cerevisiae strain sur2DELTA [Ternes 2002]
Application in Mus musculus: drug development (enzyme DES1 inhibition is used in treatment of cancer) [Poliakov 2017]
Names used in Mus musculus: degenerative spermatocyte desaturase [Ternes 2002]; DES1 [Ternes 2002, Rodriguez-Cuenca 2015, Casasampere 2016, Poliakov 2017]; dihydroceramide desaturase [Ternes 2002, Rodriguez-Cuenca 2015]; MDES [Ternes 2002]; sphingolipid DELTA4-desaturase [Ternes 2002]; Degs1 [Rodriguez-Cuenca 2015, Casasampere 2016, Poliakov 2017]; dihydroceramide C4-desaturase [Casasampere 2016]; dihydroceramide desaturase 1 [Casasampere 2016]; drosophila degenerative spermatocyte 1 [Casasampere 2016]; dihydroceramide DELTA4-desaturase 1 [Poliakov 2017]

Protein in Drosophila melanogaster: ifc (Q94515) [Ternes 2002, Rodriguez-Cuenca 2015, Casasampere 2016]
Reaction and mechanism in Drosophila melanogaster: a dihydroceramide + 2 ferrocytochrome b5 + O2 + 2 H+ = a (4E)-sphing-4-enine ceramide + 2 ferricytochrome b5 + 2 H2O (FAD takes electrons from NADH and delivers them to ferrocytochrome b5 with bound Fe3+, which is converted to ferricytochrome b5 with Fe2+. Cytochrome b5-Fe2+ passes the electrons to another enzyme-bound Fe3+ to reduce O2 and form ceramide from dihydroceramide) [Casasampere 2016]; a dihydroceramide + 2 ferrocytochrome b5 + O2 + 2 H+ = a (4E)-sphing-4-enine ceramide + 2 ferricytochrome b5 + 2 H2O (the desaturation reaction catalyzed by Des1 is presumably initiated by an enzyme-bound iron-oxo species that abstracts specifically the C-4 pro (R)-hydrogen atom from the substrate. FAD takes electrons from NADH and delivers them to ferrocytochrome b5 with bound Fe3+, which is converted to ferricytochrome b5 with Fe2+. Cytochrome b5-Fe2+ passes the electrons to another enzyme-bound Fe3+ to reduce O2 and form ceramide from dihydroceramide) [Casasampere 2016]
Natural substrates and products in Drosophila melanogaster: dihydroceramide + ferrocytochrome b5 + O2 + H+ -> (4E)-sphing-4-enine ceramide + ferricytochrome b5 + H2O [Ternes 2002]; a dihydroceramide + 2 ferrocytochrome b5 + O2 + 2 H+ -> a (4E)-sphing-4-enine ceramide + 2 ferricytochrome b5 + 2 H2O [Rodriguez-Cuenca 2015, Casasampere 2016]; while Des1 exhibits high dihydroceramide C4-desaturase and very low C-4 hydroxylase activities, Des2, the product of the gene DEGS2 or DES2, exhibits bifunctional sphingolipid C-4 hydroxylase and C4-desaturase activities [Casasampere 2016]
Substrates and products in Drosophila melanogaster: the electron provided by NAD(P)H is sequentially transported from the cofactor to NADH-cytochrome b5 reductase, cytochrome b5, and the terminal desaturase, which reduces oxygen to water and oxidizes dihydroceramide to ceramide. Desaturation of the D-erythro-isomer by Des1 is much faster than that of the L or D-threo-isomers [Casasampere 2016]
Cofactors in Drosophila melanogaster: cytochrome b5 [Ternes 2002, Rodriguez-Cuenca 2015, Casasampere 2016]; FAD [Casasampere 2016]; NADH [Casasampere 2016]
Metals and ions in Drosophila melanogaster: Fe2+ (required for the catalytic reaction, oscillates from Fe2+ to Fe3+, bound to the enzyme and to cofactor cytochrome b5) [Casasampere 2016]
Function in Drosophila melanogaster: physiological function (DELTA4-desaturated sphingolipids provide an early signal necessary to trigger the entry into both meiotic and spermatid differentiation pathways during spermatogenesis) [Ternes 2002]; malfunction (DEGS1 ablation induces fat body cell hypertrophy, increased fat body lipid droplet size, and increased abdominal adiposity. In flies, genetic ablation of ifc gene (orthologue for degs1) causes an obese phenotype (larger fat bodies) independent of the caloric intake) [Rodriguez-Cuenca 2015]; metabolism (the enzyme catalyses the final step in the de novo biosynthesis of ceramides controlling the step from dihydroceramides to ceramides) [Rodriguez-Cuenca 2015]; physiological function (enzyme dihydroceramide desaturase 1 is the gatekeeper of ceramide induced lipotoxicity. The enzyme is dysregulated by factors such as oxidative stress, hypoxia and inflammation. Dihydroceramides constitute a biologically active molecule from the sphingolipid family with certain differential characteristics with respect to its delta-4 unsaturated counterparts, the ceramides. DEGS1 is required for the condensation of chromatin (essential in the initiation of the meiosis in the spermatogenesis). Biological role of dihydroceramides, e.g. in apoptosis and autophagy, in the cell cycle, or as regulators of lipid homeostasis, detailed overview) [Rodriguez-Cuenca 2015]; metabolism (the enzyme catalyzes the oxidation of dhCer to ceramide (Cer) by dihydroceramide desaturase 1 (Des1), the last step of the de novo sphingolipids biosynthetic pathway. Ceramides, and, to a lesser extent, dihydroceramides are further metabolized to complex sphingolipids, such as (dihydro) sphingomyelins and (dihydro) glycosphingolipids by other enzymes) [Casasampere 2016]; metabolism (the enzyme catalyzes the oxidation of dhCer to ceramide (Cer) by dihydroceramide desaturase 1 (Des1), the last step of the de novo sphingolipids biosynthetic pathway. Ceramides, and, to a lesser extent, dihydroceramides are further metabolized to complex sphingolipids, such as (dihydro)sphingomyelins and (dihydro)glycosphingolipids by other enzymes) [Casasampere 2016]; physiological function (dihydroceramide desaturase (Des1) is the last enzyme in the de novo synthesis of ceramides (Cer). It catalyzes the insertion of a double bond into dihydroceramides (dhCer) to convert them to Cer, both of which are further metabolized to more complex (dihydro) sphingolipids. Dihydroceramides are implicated in a wide spectrum of biological processes. Des1 is regulated by fatty acids, myristoylation of Des1 increases the enzyme activity and alters its subcellular localization, targeting the enzyme from the endoplasmic reticulum to the mitochondrial outer membrane, where it causes an increase in ceramide levels that in turn leads to apoptosis. Des1 is upregulated under hypoxia to cope with the decreased enzyme activity and the consequent raise in dhCer production. By producing (cis)-9-retinol, which can be readily converted to (cis)-9-retinoic acid, Des1 is the only known source of 9-cis-retinoids in vertebrates) [Casasampere 2016]
Function in Drosophila melanogaster: physiological function (dihydroceramide desaturase (Des1) is the last enzyme in the de novo synthesis of ceramides (Cer). It catalyzes the insertion of a double bond into dihydroceramides (dhCer) to convert them to Cer, both of which are further metabolized to more complex (dihydro)sphingolipids. Dihydroceramides are implicated in a wide spectrum of biological processes. Des2 is upregulated under hypoxia to cope with the decreased enzyme activity and the consequent raise in dhCer production) [Casasampere 2016]
Expression in Drosophila melanogaster: up-regulated (Des1 is upregulated under hypoxia) [Casasampere 2016]; up-regulated (Des2 is upregulated under hypoxia) [Casasampere 2016]
Localisation in Drosophila melanogaster: endoplasmic reticulum [Rodriguez-Cuenca 2015]; endoplasmic reticulum membrane [Casasampere 2016]; endoplasmic reticulum membrane (myristoylation of Des1 increases the enzyme activity and alters its subcellular localization, targeting the enzyme from the endoplasmic reticulum to the mitochondrial outer membrane) [Casasampere 2016]; mitochondrial outer membrane (myristoylation of Des1 increases the enzyme activity and alters its subcellular localization, targeting the enzyme from the endoplasmic reticulum to the mitochondrial outer membrane) [Casasampere 2016]
Source tissue in Drosophila melanogaster: spermatocyte [Ternes 2002]; fat body [Rodriguez-Cuenca 2015]
Post-translational modification in Drosophila melanogaster: lipoprotein (myristoylation of Des1 increases the enzyme activity and alters its subcellular localization, targeting the enzyme from the endoplasmic reticulum to the mitochondrial outer membrane, where it causes an increase in ceramide levels that in turn leads to apoptosis) [Casasampere 2016]
pH optimum in Drosophila melanogaster: 8.5 [Casasampere 2016]
pH range in Drosophila melanogaster: 6.5-9 (activity range) [Casasampere 2016]
Cloning in Drosophila melanogaster: expressed in Saccharomyces cerevisiae strain sur2DELTA [Ternes 2002]
Names used in Drosophila melanogaster: degenerative spermatocyte desaturase [Ternes 2002]; DES-1 [Ternes 2002, Rodriguez-Cuenca 2015]; dihydroceramide desaturase [Ternes 2002, Rodriguez-Cuenca 2015]; sphingolipid DELTA4-desaturase [Ternes 2002]; Degs1 [Rodriguez-Cuenca 2015, Casasampere 2016]; DES1 [Rodriguez-Cuenca 2015, Casasampere 2016]; ifc [Rodriguez-Cuenca 2015]; DEGS2 [Casasampere 2016]; DES2 [Casasampere 2016]; dihydroceramide C4-desaturase [Casasampere 2016]; dihydroceramide desaturase 1 [Casasampere 2016]; dihydroceramide desaturase 2 [Casasampere 2016]; drosophila degenerative spermatocyte 1 [Casasampere 2016]; drosophila degenerative spermatocyte 2 [Casasampere 2016]

Protein in Chlorocebus aethiops: studied in [Rodriguez-Cuenca 2015]
Natural substrates and products in Chlorocebus aethiops: a dihydroceramide + 2 ferrocytochrome b5 + O2 + 2 H+ -> a (4E)-sphing-4-enine ceramide + 2 ferricytochrome b5 + 2 H2O [Rodriguez-Cuenca 2015]
Cofactors in Chlorocebus aethiops: cytochrome b5 [Rodriguez-Cuenca 2015]
Function in Chlorocebus aethiops: malfunction (increased DEGS1 activation through myristoylation induces apoptosis mediated by the increase of ceramides) [Rodriguez-Cuenca 2015]; metabolism (the enzyme catalyses the final step in the de novo biosynthesis of ceramides controlling the step from dihydroceramides to ceramides) [Rodriguez-Cuenca 2015]; physiological function (enzyme dihydroceramide desaturase 1 is the gatekeeper of ceramide induced lipotoxicity. The enzyme is dysregulated by factors such as oxidative stress, hypoxia and inflammation. Dihydroceramides constitute a biologically active molecule from the sphingolipid family with certain differential characteristics with respect to its delta-4 unsaturated counterparts, the ceramides. Increased DEGS1 activation through myristoylation induces apoptosis mediated by the increase of ceramides. Biological role of dihydroceramides, e.g. in apoptosis and autophagy, in the cell cycle, or as regulators of lipid homeostasis, detailed overview) [Rodriguez-Cuenca 2015]
Localisation in Chlorocebus aethiops: endoplasmic reticulum (N-myristoylation targets DEGS1 from the endoplasmic reticulum to the mitochondrial outer membrane, the effect is specific for myristic acid) [Rodriguez-Cuenca 2015]; mitochondrial outer membrane (N-myristoylation targets DEGS1 from the endoplasmic reticulum to the mitochondrial outer membrane, the effect is specific for myristic acid) [Rodriguez-Cuenca 2015]
Source tissue in Chlorocebus aethiops: COS-7 cell [Rodriguez-Cuenca 2015]
Post-translational modification in Chlorocebus aethiops: lipoprotein (N-myristoylation targets DEGS1 from the endoplasmic reticulum to the mitochondrial outer membrane and increases its activity leading to an excess of ceramides and subsequent apoptosis in COS-7 cells, the effect is specific for myristic acid) [Rodriguez-Cuenca 2015]
Names used in Chlorocebus aethiops: Degs1 [Rodriguez-Cuenca 2015]; DES1 [Rodriguez-Cuenca 2015]; dihydroceramide desaturase [Rodriguez-Cuenca 2015]

Protein in Candida albicans: DES1 (Q5AJX2) [Ternes 2002]; studied in [Beckmann 2003]
Natural substrates and products in Candida albicans: dihydroceramide + ferrocytochrome b5 + O2 + H+ -> (4E)-sphing-4-enine ceramide + ferricytochrome b5 + H2O [Ternes 2002]; dihydroceramide + reduced acceptor + O2 + H+ -> (4E)-sphing-4-enine ceramide + acceptor + H2O [Beckmann 2003]
Substrates and products in Candida albicans: 2,4-dinitrophenyl-sphinganine + reduced acceptor + O2 + H+ -> 2,4-dinitrophenyl-sphingosine + acceptor + H2O [Beckmann 2003]
Cofactors in Candida albicans: cytochrome b5 [Ternes 2002]
Function in Candida albicans: physiological function (DELTA4-desaturated sphingolipids provide an early signal necessary to trigger the entry into both meiotic and spermatid differentiation pathways during spermatogenesis) [Ternes 2002]
Cloning in Candida albicans: expressed in Saccharomyces cerevisiae strain sur2DELTA [Ternes 2002, Beckmann 2003]
Names used in Candida albicans: DES1 [Ternes 2002]; dihydroceramide desaturase [Ternes 2002]; sphingolipid DELTA4-desaturase [Ternes 2002]; dihydroceramide DELTA4-(E)-desaturase [Beckmann 2003]

Protein in Schizosaccharomyces pombe: dsd1 (O59715) [Garton 2003]
Natural substrates and products in Schizosaccharomyces pombe: dihydroceramide + ferrocytochrome b5 + O2 + H+ -> (4E)-sphing-4-enine ceramide + ferricytochrome b5 + H2O [Garton 2003]
Substrates and products in Schizosaccharomyces pombe: the enzyme does not recognise fatty acids and trihydroxylated sphingoid long-chain bases as substrate [Garton 2003]
Cofactors in Schizosaccharomyces pombe: cytochrome b5 [Garton 2003]
Function in Schizosaccharomyces pombe: physiological function (the enzyme has no effect on cell viability) [Garton 2003]
Cloning in Schizosaccharomyces pombe: expressed in Saccharomyces cerevisiae strain w303-1a [Garton 2003]
Names used in Schizosaccharomyces pombe: dehydroceramide desaturase [Garton 2003]; dihydroceramide DELTA4-desaturase [Garton 2003]; SPBC3B8.07c [Garton 2003]

Protein in Caenorhabditis elegans: ttm-5 (G5EC63) [Ternes 2002]
Natural substrates and products in Caenorhabditis elegans: dihydroceramide + ferrocytochrome b5 + O2 + H+ -> (4E)-sphing-4-enine ceramide + ferricytochrome b5 + H2O [Ternes 2002]
Cofactors in Caenorhabditis elegans: cytochrome b5 [Ternes 2002]
Function in Caenorhabditis elegans: physiological function (DELTA4-desaturated sphingolipids provide an early signal necessary to trigger the entry into both meiotic and spermatid differentiation pathways during spermatogenesis) [Ternes 2002]
Source tissue in Caenorhabditis elegans: spermatocyte [Ternes 2002]
Cloning in Caenorhabditis elegans: expressed in Saccharomyces cerevisiae strain sur2DELTA [Ternes 2002]
Names used in Caenorhabditis elegans: DES1 [Ternes 2002]; dihydroceramide desaturase [Ternes 2002]; sphingolipid DELTA4-desaturase [Ternes 2002]

Protein in Arabidopsis thaliana: studied in [Luttgeharm 2015]
Natural substrates and products in Arabidopsis thaliana: dihydroceramide + ferrocytochrome b5 + O2 + H+ -> (4E)-sphing-4-enine ceramide + ferricytochrome b5 + H2O [Luttgeharm 2015]
Source tissue in Arabidopsis thaliana: flower [Luttgeharm 2015]; not detected in root, stem, and leaf [Luttgeharm 2015]; pollen (pollen-specific enzyme) [Luttgeharm 2015]; silique [Luttgeharm 2015]
Names used in Arabidopsis thaliana: DELTA4 desaturase [Luttgeharm 2015]; DELTA4DES [Luttgeharm 2015]; LCB DELTA4 desaturase [Luttgeharm 2015]

References:
[Beauchamp 2007] Beauchamp, E.; Goenaga, D.; Le Bloch, J.; Catheline, D.; Legrand, P.; Rioux, V. Myristic acid increases the activity of dihydroceramide DELTA4-desaturase 1 through its N-terminal myristoylation (2007), Biochimie, 89, 1553-1561.
[Beauchamp 2009] Beauchamp, E.; Tekpli, X.; Marteil, G.; Lagadic-Gossmann, D.; Legrand, P.; Rioux, V. N-myristoylation targets dihydroceramide DELTA4-desaturase 1 to mitochondria: Partial involvement in the apoptotic effect of myristic acid (2009), Biochimie, 91, 1411-1419.
[Garton 2003] Garton, S.; Michaelson, L.V.; Beaudoin, F.; Beale, M.H.; Napier, J.A. The dihydroceramide desaturase is not essential for cell viability in Schizosaccharomyces pombe (2003), FEBS Lett., 538, 192-196.
[Michel 1997] Michel, C.; Van Echten-Deckert, G.; Rother, J.; Sandhoff, K.; Wang, E.; Merrill Jr., A. Characterization of ceramide synthesis. A dihydroceramide desaturase introduces the 4,5-trans-double bond of sphingosine at the level of dihydroceramide (1997), J. Biol. Chem., 272, 22432-22437.
[Ternes 2002] Ternes, P.; Franke, S.; Zaehringer, U.; Sperling, P.; Heinz, E. Identification and characterization of a sphingolipid delta 4-desaturase family (2002), J. Biol. Chem., 277, 25512-25518.
[Causeret 2000] Causeret, C.; Geeraert, L.; Van der Hoeven, G.; Mannaerts, G.; Van Veldhoven, P. Further characterization of rat dihydroceramide desaturase: Tissue distribution, subcellular localization, and substrate specificity (2000), Lipids, 35, 1117-1125.
[Ezanno 2012] Ezanno, H.; Le Bloch, J.; Beauchamp, E.; Lagadic-Gossmann, D.; Legrand, P.; Rioux, V. Myristic acid increases dihydroceramide DELTA4-desaturase 1 (DES1) activity in cultured rat hepatocytes (2012), Lipids, 47, 117-128.
[Beckmann 2003] Beckmann, C.; Rattke, J.; Sperling, P.; Heinz, E.; Boland, W. Stereochemistry of a bifunctional dihydroceramide DELTA4-desaturase/hydroxylase from Candida albicans; a key enzyme of sphingolipid metabolism (2003), Org. Biomol. Chem., 1, 2448-2454.
[Luttgeharm 2015] Luttgeharm, K.; Kimberlin, A.; Cahoon, R.; Cerny, R.; Napier, J.; Markham, J.; Cahoon, E. Sphingolipid metabolism is strikingly different between pollen and leaf in Arabidopsis as revealed by compositional and gene expression profiling (2015), Phytochemistry, 115, 121-129.
[Rodriguez-Cuenca 2015] Rodriguez-Cuenca, S.; Barbarroja, N.; Vidal-Puig, A. Dihydroceramide desaturase 1, the gatekeeper of ceramide induced lipotoxicity (2015), Biochim. Biophys. Acta, 1851, 40-50 .
[Casasampere 2016] Casasampere, M.; Ordonez, Y.F.; Pou, A.; Casas, J. Inhibitors of dihydroceramide desaturase 1 Therapeutic agents and pharmacological tools to decipher the role of dihydroceramides in cell biology (2016), Chem. Phys. Lipids, 197, 33-44 .
[Poliakov 2017] Poliakov, E.; Samuel, W.; Duncan, T.; Gutierrez, D.B.; Mata, N.L.; Redmond, T.M. Inhibitory effects of fenretinide metabolites N-[4-methoxyphenyl]retinamide (MPR) and 4-oxo-N-(4-hydroxyphenyl)retinamide (3-keto-HPR) on fenretinide molecular targets beta-carotene oxygenase 1, stearoyl-CoA desaturase 1 and dihydroceramide DELTA4-desaturase 1 (2017), PLoS ONE, 12, e0176487 .